Endosulfan
Oncorhynchus mykiss, Comparative Toxicogenomics Database, MeSH D004726

Endosulfan results in decreased activity of protein:
- CAT, GPX1 (PMID 12711413)
- ABCG2A (PMID 27475308)

Endosulfan results in increased activity of protein:
- CAT (PMID 12711413)

Endosulfan binds to protein:
- ESR1 (PMID 11162928)

Interactions in context:
- Endosulfan binds to and results in increased activity of ESR1 protein (PMID 9460653)
